Reaction catalysed:
- D-ribitol 5-phosphate + NADP(+) = D-ribulose 5-phosphate + NADPH + H(+)
- D-ribitol 5-phosphate + NAD(+) = D-ribulose 5-phosphate + NADH + H(+)
Rhea reactions: D-ribitol 5-phosphate + NADP(+) = D-ribulose 5-phosphate + NADPH + H(+) (RHEA:19921); D-ribitol 5-phosphate + NAD(+) = D-ribulose 5-phosphate + NADH + H(+) (RHEA:19925)

This is EC 1.1.1.137, ribitol-5-phosphate 2-dehydrogenase.
Other names: ribitol 5-phosphate dehydrogenase
Class: Oxidoreductases (EC 1.-.-.-) > Acting on the CH-OH group of donors (EC 1.1.-.-) > With NAD(+) or NADP(+) as acceptor (EC 1.1.1.-)
Comments:
- The enzyme, characterized from the bacterium Lactobacillus plantarum, can use both NAD(+) and NADP(+) as electron acceptor (cf. EC 1.1.1.405).
